A biochemical reaction

## Equation
5'-Oxoaverantin <=> (1'S,5'S)-Averufin + H2O

## Compounds
H2O (C00001, H2O)
5'-Oxoaverantin (C20502, C20H18O8)
(1'S,5'S)-Averufin (C20574, C20H16O7)

## Substrate-product pairs
5'-Oxoaverantin / (1'S,5'S)-Averufin (RC03157)

## Pathways
Aflatoxin biosynthesis (map00254)
Metabolic pathways (map01100)
Biosynthesis of secondary metabolites (map01110)

## Modules
Aflatoxin biosynthesis, malonyl-CoA => aflatoxin B1 (M00937)

Name of this reaction: 5'-oxoaverantin hydro-lyase [(1'S,5'S)-averufin forming]
KEGG reaction R10475

## Enzymes
5'-oxoaverantin cyclase (EC 4.2.1.142)

## Orthologs
5'-oxoaverantin cyclase / versicolorin B synthase (VBS, K17646)

## Cross-references
RHEA: 35674
